a cis-delta13-3-hydroxyC32:1-[acp] (cpd28445) in ModelSEED biochemistry

formula C46H86N3O10PR2S, charge 0; SMILES *[NH2+][C@@H](COP(=O)([O-])OCC(C)(C)[C@@H](O)C(=O)NCCC(=O)NCCSC(=O)C[C@H](O)CCCCCCCCC/C=C\CCCCCCCCCCCCCCCCCC)C(*)=O

Synonyms: cis-delta13-3-hydroxylacceroyl-ACPs

MetaCyc cis-delta13-3-hydroxylacceroyl-ACPs

Formed in:
- NADPH + H+ + a cis-delta13-3-oxo-C32:1-[acp] <=> NADP + a cis-delta13-3-hydroxyC32:1-[acp] (rxn26600, EC 1.1.1.100)
Consumed in:
- a cis-delta13-3-hydroxyC32:1-[acp] <=> H2O + a trans-delta2-cis-delta13-C32:2-[acp] (rxn26605)